*Citrate Cycle (TCA) in an unnamed organism
Subsystem of  (BioModels MODEL2408040003), a genome-scale metabolic model of an unnamed organism. It holds 16 reactions and 26 genes.

1. fumarate reductase (NADH-dependent), glycosomal, EC 1.3.1.6
   H + Nicotinamide adenine dinucleotide reduced + Fumarate => NAD+ + Succinate  (glycosome)
   Genes: LdBPK_351190

2. fumarase, glycosomal, EC 4.2.1.2
   H2O + Fumarate <=> L_Malate  (glycosome)
   Genes: LdBPK_292080

3. malate dehydrogenase, glycosomal, EC 1.1.1.37
   NAD+ + L_Malate <=> H + Nicotinamide adenine dinucleotide reduced + Oxaloacetate  (glycosome)
   Genes: LdBPK_190710

4. phosphoenolpyruvate carboxykinase, glycosomal, EC 4.1.1.49
   ATP + Oxaloacetate <=> ADP + CO2 + Phosphoenolpyruvate  (glycosome)
   Genes: LdBPK_072500 or LdBPK_271710

5. fumarase, cytosolic, EC 4.2.1.2
   H2O + Fumarate <=> L_Malate  (cytosol)
   Genes: LdBPK_292080

6. malate dehydrogenase, EC 1.1.1.37
   NAD+ + L_Malate <=> H + Nicotinamide adenine dinucleotide reduced + Oxaloacetate  (cytosol)
   Genes: LdBPK_283090

7. citrate synthase, EC 2.3.3.1
   Acetyl_CoA + H2O + Oxaloacetate => Coenzyme_A + H + Citrate  (mitochondria)
   Genes: LdBPK_180690 or LdBPK_180700

8. Aconitate hydratase (Aconitase), EC 4.2.1.3
   Citrate <=> Isocitrate  (mitochondria)
   Genes: LdBPK_180510

9. Isocitrate dehydrogenase (NAD), EC 1.1.1.41
   NADP+ + Isocitrate => 2_Oxoglutarate + CO2 + Nicotinamide adenine dinucleotide phosphate reduced  (mitochondria)
   Genes: LdBPK_332680 or LdBPK_100310

10. 2-oxoglutarate dehydrogenase (lipoamide), EC 1.2.4.2
   H + 2_Oxoglutarate + Lipoamide <=> CO2 + S_Succinyldihydrolipoamide  (mitochondria)
   Genes: LdBPK_270740 or LdBPK_363630

11. 2-oxoglutarate dehydrogenase (dihydrolipoamide S-succinyltransferase), EC 2.3.1.61
   Coenzyme_A + S_Succinyldihydrolipoamide => Succinyl_CoA + Dihydrolipoamide  (mitochondria)
   Genes: LdBPK_282600

12. Succinyl CoA synthetase (ADP-forming), mitochondrial, EC 6.2.1.5
   Coenzyme_A + Succinate + ATP => Succinyl_CoA + ADP + Phosphate  (mitochondria)
   Genes: (LdBPK_363100 and LdBPK_252220) or (LdBPK_363100 and LdBPK_252230)

13. fumarate reductase (NADH-dependent), mitochondrial, EC 1.3.1.6
   H + Nicotinamide adenine dinucleotide reduced + Fumarate => NAD+ + Succinate  (mitochondria)
   Genes: LdBPK_351200 or LdBPK_350850

14. succinate dehydrogenase, EC 1.3.5.1
   Succinate + FAD <=> FADH2 + Fumarate  (mitochondria)
   Genes: LdBPK_151050 and LdBPK_241700

15. fumarase, mitochondrial, EC 4.2.1.2
   H2O + Fumarate <=> L_Malate  (mitochondria)
   Genes: LdBPK_240310

16. malate dehydrogenase, mitochondrial, EC 1.1.1.37
   NAD+ + L_Malate <=> H + Nicotinamide adenine dinucleotide reduced + Oxaloacetate  (mitochondria)
   Genes: LdBPK_340160 or LdBPK_340150 or LdBPK_340170 or LdBPK_340140

Genes: LdBPK_180690, LdBPK_180700, LdBPK_282600, LdBPK_351190, LdBPK_351200, LdBPK_350850, LdBPK_332680, LdBPK_100310, LdBPK_180510, LdBPK_270740, LdBPK_363630, LdBPK_292080, LdBPK_240310, LdBPK_283090, LdBPK_190710, LdBPK_340160, LdBPK_340150, LdBPK_340170, LdBPK_340140, LdBPK_072500, LdBPK_271710, LdBPK_151050, LdBPK_241700, LdBPK_363100, LdBPK_252220, LdBPK_252230